Text mining of the figure suggests these Homo sapiens genes: CS, MAL, CIT

Caption: The metabolic pathway and bioenergetics of net citrate production in prostate cells.
Paper: The clinical relevance of the metabolism of prostate cancer; zinc and tumor suppression: connecting the dots. Leslie C Costello, et al. Mol Cancer. 2006;5:17-17. PMC1481516, F2
Pathway figure: Metabolic pathway and bioenergetics of net citrate production in prostate cells
